Reaction: diphosphate (MNXM11) + Delta(6)-protoilludene (MNXM97233) = (2E,6E)-farnesyl diphosphate (MNXM1363833)
Mass and charge balanced.
Compounds:
- diphosphate (MNXM11; chebi:33019), HO7P2, charge -3, SMILES [H]OP(=O)([O-])OP(=O)([O-])[O-]
- Delta(6)-protoilludene (MNXM97233; chebi:68655), C15H24, charge 0, SMILES CC1=C2CC[C@]2(C)[C@H]2CC(C)(C)C[C@H]2C1
- (2E,6E)-farnesyl diphosphate (MNXM1363833; chebi:175763), C15H25O7P2, charge -3, SMILES CC(C)=CCC/C(C)=C/CC/C(C)=C/COP(=O)([O-])OP(=O)([O-])[O-]

The same reaction in each source database:
- KEGG: trans,trans-Farnesyl diphosphate <=> Delta6-Protoilludene + Diphosphate
- MetaCyc: (2E,6E)-farnesyl diphosphate => Delta2,4-protoilludene + diphosphate
- Rhea: (2E,6E)-farnesyl diphosphate = Delta(6)-protoilludene + diphosphate
- ModelSEED: Farnesyldiphosphate = PPi + H+ + Delta6-Protoilludene

Names: (2E,6E)-farnesyl-diphosphate diphosphate-lyase (cyclizing, Delta6-protoilludene-forming); Delta(6)-protoilludene synthase
EC numbers: 4.2.3.135 (Delta(6)-protoilludene synthase)
Source identifiers: KEGG R10271, MetaCyc RXN-13761, Rhea 34695, ModelSEED rxn40117
MetaNetX MNXR196331
